Fbxo32 (MGI:MGI:1914981)
Organism: Mus musculus
Type: Gene Ontology causal activity model

Annotated activities:
- Fbxo32 acts causally upstream of or within cellular response to dexamethasone stimulus [PMID 23752591]
- Fbxo32 has protein binding [PMID 19850579]
Other statements:
- Fbxo32 (located in Z disc) [PMID 19850579]
- Fbxo32 (located in nucleus) [PMID 11717410]